# PerR regulon

Organism: Desulfomicrobium baculatum DSM 4028
Source: RegPrecise 3
Regulator type: Transcription factor
Regulation mode: repressor
Size: 4 genes in 4 operons
Method: comparative genomics reconstruction; positions are relative to the first gene's start codon

Regulated operons:
- Dbac_0283. Site: TATAGTAATTGTTATTAAT at -49 (score 5.7). Genes: Dbac_0283: conserved hypothetical protein.
- rbr. Site: ATCAAGAATAATTCTTAAT at -79 (score 5.3). Genes: rbr (Dbac_3459): Rubrerythrin.
- rbr2. Site: GATGAGAATTATTCCTGAT at -45 (score 4.7). Genes: rbr2 (Dbac_2474): Rubrerythrin.
- ahpC. Site: AATAGGAATAATTACTGAT at -69 (score 6). Genes: ahpC (Dbac_1143): Alkyl hydroperoxide reductase subunit C-like protein.

Biological process: Peroxide stress response
Regulator family: FUR
Regulator locus tag: Dbac_2513
Regulog: PerR - Desulfovibrionales
